# ZNF184 (zinc finger protein 184)

Organism: Homo sapiens
Source: OmniPath curated transcription factor targets

Targets, with the resources that list them (1):
- CDKN2A (cyclin dependent kinase inhibitor 2A): CollecTRI, DoRothEA, HTRI, HTRIdb; PMID 19340300
